NCBP2 (Homo sapiens): relations recorded in Comparative Toxicogenomics Database
Gene-to-gene relations here were derived automatically, often by joining two papers through a shared chemical. They need not mean that one gene acts on the other.

NCBP2 has its expression controlled by NOG [PMID 27188386].
NCBP2 is affected by Bisphenol B [PMID 34186270]; N,N,N',N'-tetrakis(2-pyridylmethyl)ethylenediamine [PMID 12756304]; Resveratrol [PMID 23557933]; aflatoxin B1 [PMID 27153756]; all-trans-retinoic acid [PMID 15498508]; aristolochic acid A [PMID 33212167]; bisphenol A [PMID 29275510, 34186270]; bleomycin A5 [PMID 21040473]; cadmium atom [PMID 35301059]; cisplatin [PMID 19561079]; cobalt dichloride [PMID 19320972, 19376846]; cyclosporin A [PMID 25562108]; dicrotophos [PMID 28302478]; diethylstilbestrol [PMID 36621641]; dorsomorphin [PMID 27188386]; nickel atom [PMID 24768652]; paracetamol [PMID 22230336]; perfluorooctane-1-sulfonic acid [PMID 36864359]; sodium arsenite [PMID 33939924]; tamibarotene [PMID 15498508]; trichostatin A [PMID 26272509, 27188386].
NCBP2 is in a complex with CAPRIN1.